Organism: Desulfovibrio desulfuricans G20
Source: RegPrecise 3
Regulator type: Transcription factor
Size: 6 genes in 4 operons
Method: comparative genomics reconstruction; positions are relative to the first gene's start codon

Regulated operons:
Operon Dde_1501
  Site: TGTCAAGTTGCTGACA at -50 (score 4.9)
  Dde_1501: Flagellin protein FlaA
Operon fliP-fliQ
  Sites: CATCAATCTCTTGACG at -122 (score 4.6); TGTCACTCTGTTGACA at -25 (score 4.4)
  fliP (Dde_3583): flagellar biosynthetic protein FliP
  fliQ (Dde_3582): flagellar biosynthetic protein FliQ
Operon Dde_0564-Dde_0563
  Site: AGTCAATTTCTTGACC at -478 (score 5)
  Dde_0564: hypothetical protein
  Dde_0563: hypothetical protein
Operon flrA
  Site: CGTCATGTTTTTGACA at -78 (score 5.1)
  flrA (Dde_2959): sigma-54 dependent transcriptional regulator, Fis family

Regulon: DVU2894 regulon
Biological process: Motility
Regulator family: Fis
Regulator locus tag: Dde_2959
Regulog: DVU2894 - Desulfovibrionales
